Pathway figure: CDK4 in the Pathogenesis of Pancreatic Cancer
Paper: The Role of CDK4 in the Pathogenesis of Pancreatic Cancer. Emily Jiggens, et al. Healthcare (Basel). 2021 Nov;9(11):1478. PMC8620733, F8
Text mining of the figure suggests these Homo sapiens genes: GSK3B, SKP2, ORC2, ORC6, MCM7, SMAD4, CDK2, CD6, MDM2, PCNA, CDK7, CDC7, DBF4, CDC25A, TPPP, BUB3, SMC3, STAG1, STAG2, CD14
Text mining of the figure suggests these Mus musculus genes: Gsk3b, Skp2, Myc, Orc2, Orc6, Mcm7, Smad4, tu, Cdk2, pl, tp, Cd6, Mdm2, Pcna, Cdk7, Cdc7, Dbf4, Cdc25a, Tppp, Bub3, Smc3, Stag1, Stag2, Rad21, Esp1, Cd14

Caption: Pathway map showing the mitotic cell cycle progression, through the events of DNA replication (S phase) and mitosis (M phase), separated temporally by the G1 and G2 phases. Cyclin-dependent kinases (CDKs), activated by specific cyclins to form CDK/cyclin-complexes, modulate the activity of key substrates to regulate the cell’s progression through the cell cycle phases. Cyclin-CDK inhibitors (CKIs), including p16INK4a, p15INK4a, p27Kip1 and p21Cip1 contribute to the negative regulation of CDK activities. CDK4/6 (the focus of this study) is shown in red. Image taken from: KEGG PATHWAY database (Kyoto, Japan) []. Accession number: map04110.
